Regulon: argR regulon
Organism: Corynebacterium glutamicum ATCC 13032
Source: Abasy Atlas
Regulator gene: cg1585

Repressed targets (12):
- argC (cg1580), N-acetyl-gamma-glutamyl-phosphate reductase: strong evidence
- carA (cg1814), carbamoyl phosphate synthase small subunit: weak evidence
- argR (cg1585), arginine repressor ArgR: strong evidence
- carB (cg1813), carbamoyl phosphate synthase large subunit: weak evidence
- argJ (cg1581), bifunctional ornithine acetyltransferase/N-acetylglutamate synthase: strong evidence
- gdh (cg2280), glutamate dehydrogenase: weak evidence
- pyrF (cg1812), orotidine 5'-phosphate decarboxylase: weak evidence
- argB (cg1582), acetylglutamate kinase: strong evidence
- gltB (cg0229), glutamine 2-oxoglutarate aminotransferase large SU: weak evidence
- argD (cg1583), acetylornithine aminotransferase: strong evidence
- gltD (cg0230), glutamate synthase subunit beta: weak evidence
- argF (cg1584), ornithine carbamoyltransferase: strong evidence
